Transport reactions in Haemonchus contortus (part 7 of 17)
Subsystem of Haecon_GEMv05, a genome-scale metabolic model of Haemonchus contortus. It holds 3575 reactions and 234 genes.

1032. MAR05667
   Na+ [extracellular] + phenylalanine [cytosol] + tryptophan [extracellular] => Na+ [cytosol] + phenylalanine [extracellular] + tryptophan [cytosol]
   Genes: V3C99_004581 or V3C99_007156
   Evidence: PMID 14770309, 14770310

1033. MAR05682
   Na+ [extracellular] + phenylalanine [extracellular] + tryptophan [cytosol] => Na+ [cytosol] + phenylalanine [cytosol] + tryptophan [extracellular]
   Genes: V3C99_004581
   Evidence: PMID 14770309, 14770310

1034. MAR05698
   Na+ [extracellular] + phenylalanine [cytosol] + tyrosine [extracellular] => Na+ [cytosol] + phenylalanine [extracellular] + tyrosine [cytosol]
   Genes: V3C99_004581
   Evidence: PMID 14770309, 14770310

1035. MAR05683
   Na+ [extracellular] + phenylalanine [extracellular] + tyrosine [cytosol] => Na+ [cytosol] + phenylalanine [cytosol] + tyrosine [extracellular]
   Genes: V3C99_004581
   Evidence: PMID 14770309, 14770310

1036. MAR05743
   Na+ [extracellular] + phenylalanine [cytosol] + proline [extracellular] => Na+ [cytosol] + phenylalanine [extracellular] + proline [cytosol]
   Genes: V3C99_004581
   Evidence: PMID 14770309, 14770310

1037. MAR05688
   Na+ [extracellular] + phenylalanine [extracellular] + valine [cytosol] => Na+ [cytosol] + phenylalanine [cytosol] + valine [extracellular]
   Genes: V3C99_004581
   Evidence: PMID 14770309, 14770310

1038. MAR05773
   Na+ [extracellular] + phenylalanine [cytosol] + valine [extracellular] => Na+ [cytosol] + phenylalanine [extracellular] + valine [cytosol]
   Genes: V3C99_004581
   Evidence: PMID 14770309, 14770310

1039. MAR05689
   Na+ [extracellular] + phenylalanine [extracellular] + threonine [cytosol] => Na+ [cytosol] + phenylalanine [cytosol] + threonine [extracellular]
   Genes: V3C99_004581
   Evidence: PMID 14770309, 14770310

1040. MAR05788
   Na+ [extracellular] + phenylalanine [cytosol] + threonine [extracellular] => Na+ [cytosol] + phenylalanine [extracellular] + threonine [cytosol]
   Genes: V3C99_004581
   Evidence: PMID 14770309, 14770310

1041. Transport of Phenylalanine by Y+Lat1 Or Y+Lat2 with Symport of H (MAR07189)
   arginine [cytosol] + H+ [extracellular] + phenylalanine [extracellular] => arginine [extracellular] + H+ [cytosol] + phenylalanine [cytosol]
   Genes: V3C99_004581
   Evidence: PMID 11546643, 18195088

1042. MAR05115
   phenylalanine [cytosol] + H+ [inner mitochondria] => H+ [mitochondria] + phenylalanine [mitochondria]

1043. MAR05116
   phenylalanine [mitochondria] + H+ [inner mitochondria] => H+ [mitochondria] + phenylalanine [cytosol]

1044. Transport of L-Kynurenine (MAR09402)
   phenylalanine [cytosol] + kynurenine [extracellular] <=> kynurenine [cytosol] + phenylalanine [extracellular]
   Genes: V3C99_004581

1045. Phenylalanine Transport by B0At3 (MAR09898)
   chloride [extracellular] + Na+ [extracellular] + phenylalanine [extracellular] => chloride [cytosol] + Na+ [cytosol] + phenylalanine [cytosol]
   Genes: V3C99_017463

1046. MAR05530
   threonine [cytosol] + tryptophan [extracellular] <=> threonine [extracellular] + tryptophan [cytosol]
   Genes: V3C99_004581 or V3C99_007156
   Evidence: PMID 14770309, 14770310

1047. MAR05547
   threonine [cytosol] + tyrosine [extracellular] <=> threonine [extracellular] + tyrosine [cytosol]
   Genes: V3C99_004581 or V3C99_007156
   Evidence: PMID 14770309, 14770310

1048. MAR05572
   threonine [cytosol] + valine [extracellular] <=> threonine [extracellular] + valine [cytosol]
   Genes: V3C99_004581 or V3C99_007156
   Evidence: PMID 14770309, 14770310

1049. MAR05785
   Na+ [extracellular] + serine [cytosol] + threonine [extracellular] => Na+ [cytosol] + serine [extracellular] + threonine [cytosol]
   Genes: V3C99_004581
   Evidence: PMID 14770309, 14770310

1050. MAR05643
   Na+ [extracellular] + serine [extracellular] + valine [cytosol] => Na+ [cytosol] + serine [cytosol] + valine [extracellular]
   Genes: V3C99_004581 or V3C99_007156
   Evidence: PMID 14770309, 14770310

1051. MAR05770
   Na+ [extracellular] + serine [cytosol] + valine [extracellular] => Na+ [cytosol] + serine [extracellular] + valine [cytosol]
   Genes: V3C99_004581
   Evidence: PMID 14770309, 14770310

1052. MAR05644
   Na+ [extracellular] + serine [extracellular] + threonine [cytosol] => Na+ [cytosol] + serine [cytosol] + threonine [extracellular]
   Genes: V3C99_004581
   Evidence: PMID 14770309, 14770310

1053. MAR08687
   cystine [extracellular] + serine [cytosol] => cystine [cytosol] + serine [extracellular]
   Genes: (V3C99_009916 or V3C99_011790) and V3C99_004581

1054. MAR06374
   H+ [extracellular] + serine [extracellular] => H+ [cytosol] + serine [cytosol]
   Genes: V3C99_000117
   Evidence: PMID 12748860

1055. MAR05114
   serine [cytosol] => serine [mitochondria]
   Genes: V3C99_012971
   Evidence: PMID 30442778

1056. MAR04468
   serine [cytosol] <=> serine [peroxisome]

1057. MAR06375
   Na+ [extracellular] + serine [extracellular] => Na+ [cytosol] + serine [cytosol]
   Genes: V3C99_017463
   Evidence: PMID 12845534, 10823827, 11452978, 15632147

1058. Serine Transport by B0At3 (MAR09904)
   chloride [extracellular] + Na+ [extracellular] + serine [extracellular] => chloride [cytosol] + Na+ [cytosol] + serine [cytosol]
   Genes: V3C99_017463

1059. MAR05787
   Na+ [extracellular] + threonine [extracellular] + tryptophan [cytosol] => Na+ [cytosol] + threonine [cytosol] + tryptophan [extracellular]
   Genes: V3C99_004581
   Evidence: PMID 14770309, 14770310

1060. MAR05674
   Na+ [extracellular] + threonine [cytosol] + tryptophan [extracellular] => Na+ [cytosol] + threonine [extracellular] + tryptophan [cytosol]
   Genes: V3C99_004581 or V3C99_007156
   Evidence: PMID 14770309, 14770310

1061. MAR05789
   Na+ [extracellular] + threonine [extracellular] + tyrosine [cytosol] => Na+ [cytosol] + threonine [cytosol] + tyrosine [extracellular]
   Genes: V3C99_004581
   Evidence: PMID 14770309, 14770310

1062. MAR05704
   Na+ [extracellular] + threonine [cytosol] + tyrosine [extracellular] => Na+ [cytosol] + threonine [extracellular] + tyrosine [cytosol]
   Genes: V3C99_004581
   Evidence: PMID 14770309, 14770310

1063. MAR05792
   Na+ [extracellular] + proline [cytosol] + threonine [extracellular] => Na+ [cytosol] + proline [extracellular] + threonine [cytosol]
   Genes: V3C99_004581
   Evidence: PMID 14770309, 14770310

1064. MAR05744
   Na+ [extracellular] + proline [extracellular] + tyrosine [cytosol] => Na+ [cytosol] + proline [cytosol] + tyrosine [extracellular]
   Genes: V3C99_004581
   Evidence: PMID 14770309, 14770310

1065. MAR05701
   Na+ [extracellular] + proline [cytosol] + tyrosine [extracellular] => Na+ [cytosol] + proline [extracellular] + tyrosine [cytosol]
   Genes: V3C99_004581
   Evidence: PMID 14770309, 14770310

1066. MAR05748
   Na+ [extracellular] + proline [extracellular] + valine [cytosol] => Na+ [cytosol] + proline [cytosol] + valine [extracellular]
   Genes: V3C99_004581
   Evidence: PMID 14770309, 14770310

1067. MAR05777
   Na+ [extracellular] + proline [cytosol] + valine [extracellular] => Na+ [cytosol] + proline [extracellular] + valine [cytosol]
   Genes: V3C99_004581
   Evidence: PMID 14770309, 14770310

1068. MAR05749
   Na+ [extracellular] + proline [extracellular] + threonine [cytosol] => Na+ [cytosol] + proline [cytosol] + threonine [extracellular]
   Genes: V3C99_004581
   Evidence: PMID 14770309, 14770310

1069. MAR04963
   glutamate [mitochondria] + proline [cytosol] => glutamate [cytosol] + proline [mitochondria]
   Evidence: PMID 11004451, 8898903

1070. MAR05332
   ATP [cytosol] + glutamate [cytosol] + H2O [cytosol] => ADP [cytosol] + glutamate [extracellular] + H+ [cytosol] + Pi [cytosol]
   Genes: V3C99_001342

1071. MAR04932
   glutamate [extracellular] + H+ [extracellular] + K+ [cytosol] + 3 Na+ [extracellular] => glutamate [cytosol] + H+ [cytosol] + K+ [extracellular] + 3 Na+ [cytosol]
   Genes: V3C99_011106
   Evidence: PMID 14530974

1072. MAR03825
   aspartate [mitochondria] + glutamate [cytosol] + H+ [inner mitochondria] => aspartate [cytosol] + glutamate [mitochondria] + H+ [mitochondria]
   Genes: V3C99_011053
   Evidence: PMID 14598172, 18406340

1073. MAR09737
   aspartate [cytosol] => aspartate [extracellular]

1074. MAR05328
   aspartate [extracellular] + Na+ [extracellular] => aspartate [cytosol] + Na+ [cytosol]
   Genes: V3C99_009636 or V3C99_011106
   Evidence: PMID 10823827

1075. MAR03863
   3-sulfinoalanine [cytosol] + aspartate [mitochondria] <=> 3-sulfinoalanine [mitochondria] + aspartate [cytosol]
   Genes: V3C99_011053

1076. MAR03864
   3-sulfinoalanine [mitochondria] + glutamate [cytosol] + H+ [inner mitochondria] => 3-sulfinoalanine [cytosol] + glutamate [mitochondria] + H+ [mitochondria]
   Genes: V3C99_011053

1077. MAR05447
   aspartate [extracellular] + H+ [extracellular] + K+ [cytosol] + 3 Na+ [extracellular] => aspartate [cytosol] + H+ [cytosol] + K+ [extracellular] + 3 Na+ [cytosol]
   Genes: V3C99_011106
   Evidence: PMID 14530974

1078. MAR05122
   glutamate [cytosol] + H+ [cytosol] => glutamate [mitochondria] + H+ [mitochondria]
   Genes: V3C99_017147
   Evidence: PMID 14598172, 8132483

1079. MAR08888
   glutamate [cytosol] <=> glutamate [endoplasmic reticulum]

1080. MAR05330
   glutamate [extracellular] + Na+ [extracellular] => glutamate [cytosol] + Na+ [cytosol]
   Genes: V3C99_009636 or V3C99_011106 or V3C99_017463
   Evidence: PMID 10823827

1081. Glutamate Transport by B0At3 (MAR09888)
   chloride [extracellular] + glutamate [extracellular] + Na+ [extracellular] => chloride [cytosol] + glutamate [cytosol] + Na+ [cytosol]
   Genes: V3C99_017463

1082. MAR05126
   proline [mitochondria] + H+ [inner mitochondria] => H+ [mitochondria] + proline [cytosol]

1083. MAR05125
   proline [cytosol] + H+ [inner mitochondria] => H+ [mitochondria] + proline [mitochondria]
   Evidence: PMID 11004451

1084. Transport of L-Proline   via Proton Symport, Reversible, Lysosomal (MAR01650), EC 1.14.11.2
   H+ [lysosome] + proline [lysosome] <=> H+ [cytosol] + proline [cytosol]
   Genes: V3C99_000117
   Evidence: PMID 11390972, 11959859

1085. Transport of L-Proline, Mitochondrial (MAR01654), EC 1.5.99.8
   proline [cytosol] => proline [mitochondria]

1086. MAR05794
   Na+ [extracellular] + threonine [extracellular] + valine [cytosol] => Na+ [cytosol] + threonine [cytosol] + valine [extracellular]
   Genes: V3C99_004581
   Evidence: PMID 14770309, 14770310

1087. MAR05779
   Na+ [extracellular] + threonine [cytosol] + valine [extracellular] => Na+ [cytosol] + threonine [extracellular] + valine [cytosol]
   Genes: V3C99_004581
   Evidence: PMID 14770309, 14770310

1088. MAR05089
   valine [cytosol] <=> valine [extracellular]
   Genes: V3C99_000117 or V3C99_004581 or V3C99_007156 or V3C99_011188 or V3C99_013404
   Evidence: PMID 12930836, 16288981, 911815, 10049700, 10574970, 11389679, 11557028, 11564694, 12824232, 14574404

1089. MAR05314
   Na+ [extracellular] + valine [extracellular] => Na+ [cytosol] + valine [cytosol]
   Genes: V3C99_017463
   Evidence: PMID 12930836, 17322374

1090. MAR05529
   tryptophan [cytosol] + valine [extracellular] <=> tryptophan [extracellular] + valine [cytosol]
   Genes: V3C99_004581 or V3C99_007156
   Evidence: PMID 14770309, 14770310

1091. MAR05080
   tryptophan [cytosol] <=> tryptophan [extracellular]
   Genes: V3C99_000117 or V3C99_004581 or V3C99_007156 or V3C99_011188 or V3C99_013404
   Evidence: PMID 12930836, 16288981, 911815, 10049700, 10574970, 11389679, 11557028, 11564694, 12824232, 14574404

1092. MAR05317
   Na+ [extracellular] + tryptophan [extracellular] => Na+ [cytosol] + tryptophan [cytosol]
   Genes: V3C99_017463

1093. MAR05524
   tryptophan [cytosol] + tyrosine [extracellular] <=> tryptophan [extracellular] + tyrosine [cytosol]
   Genes: V3C99_004581 or V3C99_007156
   Evidence: PMID 14770309, 14770310

1094. MAR05668
   Na+ [extracellular] + tryptophan [extracellular] + tyrosine [cytosol] => Na+ [cytosol] + tryptophan [cytosol] + tyrosine [extracellular]
   Genes: V3C99_004581 or V3C99_007156
   Evidence: PMID 14770309, 14770310

1095. MAR05697
   Na+ [extracellular] + tryptophan [cytosol] + tyrosine [extracellular] => Na+ [cytosol] + tryptophan [extracellular] + tyrosine [cytosol]
   Genes: V3C99_004581
   Evidence: PMID 14770309, 14770310

1096. MAR05673
   Na+ [extracellular] + tryptophan [extracellular] + valine [cytosol] => Na+ [cytosol] + tryptophan [cytosol] + valine [extracellular]
   Genes: V3C99_004581 or V3C99_007156
   Evidence: PMID 14770309, 14770310

1097. MAR05772
   Na+ [extracellular] + tryptophan [cytosol] + valine [extracellular] => Na+ [cytosol] + tryptophan [extracellular] + valine [cytosol]
   Genes: V3C99_004581
   Evidence: PMID 14770309, 14770310

1098. Transport of 3-Hydroxy-L-Kynurenine (MAR09736)
   tryptophan [cytosol] + 3-hydroxy-L-kynurenine [extracellular] <=> 3-hydroxy-L-kynurenine [cytosol] + tryptophan [extracellular]
   Genes: V3C99_004581 or V3C99_007156

1099. Tyrptophan Transport by B0At3 (MAR09907)
   chloride [extracellular] + Na+ [extracellular] + tryptophan [extracellular] => chloride [cytosol] + Na+ [cytosol] + tryptophan [cytosol]
   Genes: V3C99_017463

1100. MAR05546
   tyrosine [cytosol] + valine [extracellular] <=> tyrosine [extracellular] + valine [cytosol]
   Genes: V3C99_004581 or V3C99_007156
   Evidence: PMID 14770309, 14770310

1101. MAR05074
   tyrosine [cytosol] <=> tyrosine [extracellular]
   Genes: V3C99_000117 or V3C99_004581 or V3C99_007156 or V3C99_011188 or V3C99_013404
   Evidence: PMID 12930836, 16288981, 911815, 10049700, 10574970, 11389679, 11557028, 11564694, 12824232, 14574404

1102. MAR05318
   Na+ [extracellular] + tyrosine [extracellular] => Na+ [cytosol] + tyrosine [cytosol]
   Genes: V3C99_017463

1103. MAR05774
   Na+ [extracellular] + tyrosine [cytosol] + valine [extracellular] => Na+ [cytosol] + tyrosine [extracellular] + valine [cytosol]
   Genes: V3C99_004581
   Evidence: PMID 14770309, 14770310

1104. MAR05703
   Na+ [extracellular] + tyrosine [extracellular] + valine [cytosol] => Na+ [cytosol] + tyrosine [cytosol] + valine [extracellular]
   Genes: V3C99_004581
   Evidence: PMID 14770309, 14770310

1105. MAR05099
   tyrosine [cytosol] + H+ [inner mitochondria] => H+ [mitochondria] + tyrosine [mitochondria]
   Evidence: PMID 12930836, 16288981, 911815, 10049700, 10574970, 11389679, 11557028, 11564694, 12824232, 14574404

1106. Vesicular Transport (MAR02299)
   tyrosine [cytosol] => tyrosine [mitochondria]
   Evidence: PMID 10049700, 10574970, 11389679, 11557028, 11564694, 12824232, 12930836, 14574404, 16288981, 911815

1107. Valine Transport by B0At3 (MAR09909)
   chloride [extracellular] + Na+ [extracellular] + valine [extracellular] => chloride [cytosol] + Na+ [cytosol] + valine [cytosol]
   Genes: V3C99_017463

1108. MAR05118
   valine [cytosol] + H+ [inner mitochondria] => H+ [mitochondria] + valine [mitochondria]

1109. Valine Reversible Mitochondrial Transport (MAR01821)
   valine [cytosol] <=> valine [mitochondria]
   Evidence: PMID 11004451

1110. Tyrosine Transport by B0At3 (MAR09908)
   chloride [extracellular] + Na+ [extracellular] + tyrosine [extracellular] => chloride [cytosol] + Na+ [cytosol] + tyrosine [cytosol]
   Genes: V3C99_017463

1111. MAR05117
   threonine [cytosol] => threonine [mitochondria]
   Evidence: PMID 911815, 12930836, 16288981

1112. MAR06373
   H+ [extracellular] + proline [extracellular] => H+ [cytosol] + proline [cytosol]
   Genes: V3C99_000117
   Evidence: PMID 12748860

1113. Transport of Methionine by Y+Lat1 Or Y+Lat2 with Symporter of H (MAR07153)
   arginine [cytosol] + H+ [extracellular] + methionine [extracellular] => arginine [extracellular] + H+ [cytosol] + methionine [cytosol]
   Genes: V3C99_004581
   Evidence: PMID 11546643, 18195088

1114. Methionine Transport by B0At3 (MAR09895)
   chloride [extracellular] + methionine [extracellular] + Na+ [extracellular] => chloride [cytosol] + methionine [cytosol] + Na+ [cytosol]
   Genes: V3C99_017463

1115. Transport of L-Cystine (L-Leucine antiport) by B0, +At Transporter (MAR06892)
   cystine [extracellular] + leucine [cytosol] => cystine [cytosol] + leucine [extracellular]
   Genes: V3C99_009916 or V3C99_011790
   Evidence: PMID 10958334, 19184091, 18195088, 11546643

1116. Hydrolysis of Leucylleucine (MAR07149)
   H2O + Leucylleucine <=> 2 leucine  (cytosol)
   Genes: V3C99_014572
   Evidence: PMID 1908238, 1931152

1117. MAR06379
   homoserine [extracellular] + Na+ [extracellular] => homoserine [cytosol] + Na+ [cytosol]
   Genes: V3C99_011188 or V3C99_013404
   Evidence: PMID 12845534, 10823827, 11452978, 15632147

1118. MAR06383
   H+ [cytosol] + homoserine [extracellular] + Na+ [extracellular] => H+ [extracellular] + homoserine [cytosol] + Na+ [cytosol]
   Genes: V3C99_011188 or V3C99_013404
   Evidence: PMID 12845534

1119. Diffusion of Putriscine into the Endothelial Cells (MAR08989)
   putrescine [extracellular] <=> putrescine [cytosol]
   Evidence: PMID 9505881, 11564949

1120. MAR04959
   putrescine [cytosol] <=> putrescine [mitochondria]
   Evidence: PMID 1526979

1121. Alanine Transport by B0At3 (MAR09869)
   alanine [extracellular] + chloride [extracellular] + Na+ [extracellular] => alanine [cytosol] + chloride [cytosol] + Na+ [cytosol]
   Genes: V3C99_017463

1122. Transport of Guanidinoacetic Acid (MAR09170)
   chloride [extracellular] + 2 Na+ [extracellular] + guanidinoacetate [extracellular] => chloride [cytosol] + guanidinoacetate [cytosol] + 2 Na+ [cytosol]

1123. Transport of Guanidinoacetic Acid (MAR09186)
   guanidinoacetate [extracellular] <=> guanidinoacetate [cytosol]

1124. MAR06257
   reverse triiodthyronine [cytosol] <=> reverse triiodthyronine [extracellular]
   Genes: V3C99_001827 or V3C99_014582
   Evidence: PMID 12883891, 12856180, 11023036, 1554704, 18021224, 4553030, 793184, 8725559, 8781017, 12739169

1125. MAR01861
   2 ATP [peroxisome] + 2 H2O [peroxisome] + taurochenodeoxycholate [peroxisome] => 2 ADP [peroxisome] + 2 H+ [peroxisome] + 2 Pi [peroxisome] + taurochenodeoxycholate [extracellular]
   Evidence: PMID 15297262, 17416343

1126. Bile Acid Intracellular Transport (MAR01733), EC 4.2.1.17
   taurochenodeoxycholate [extracellular] <=> taurochenodeoxycholate [cytosol]

1127. Bile Acid Intracellular Transport (MAR01734)
   taurochenodeoxycholate [peroxisome] <=> taurochenodeoxycholate [cytosol]

1128. NADPH:NAD+ oxidoreductase (MAR04271), EC 1.6.1.1, 1.6.1.2
   NADH [mitochondria] + NADP+ [mitochondria] + H+ [inner mitochondria] => H+ [mitochondria] + NAD+ [mitochondria] + NADPH [mitochondria]
   Genes: V3C99_017362
   Evidence: PMID 10216162, 12223207

1129. MAR09585
   H+ [cytosol] + quinidine [extracellular] => H+ [extracellular] + quinidine [cytosol]
   Genes: V3C99_007536

1130. MAR09586
   Mg2+ [extracellular] => Mg2+ [cytosol]
   Genes: V3C99_008535

1131. MAR09587
   Cu2+ [extracellular] => Cu2+ [cytosol]
   Genes: V3C99_004227

1132. MAR00004
   1-acylglycerol-chylomicron pool [extracellular] => 1-acylglycerol-chylomicron pool [cytosol]

1133. MAR00009
   1-acylglycerol-VLDL pool [extracellular] => 1-acylglycerol-VLDL pool [cytosol]

1134. MAR00015
   NEFA blood pool in => 0.0048 (10Z)-heptadecenoic acid + 0.0016 (11Z,14Z)-eicosadienoic acid + 0.0016 (11Z,14Z,17Z)-eicosatrienoic acid + 0.0001 (13Z)-eicosenoic acid + 0.0001 (13Z)-octadecenoic acid + 0.0001 (13Z,16Z)-docosadienoic acid + 0.0001 (4Z,7Z,10Z,13Z,16Z)-DPA + 0.0001 (6Z,9Z)-octadecadienoic acid + 0.0001 (6Z,9Z,12Z,15Z,18Z)-TPA + 0.0001 (6Z,9Z,12Z,15Z,18Z,21Z)-THA + 0.0001 (7Z)-octadecenoic acid + 0.0001 (7Z)-tetradecenoic acid + 0.0001 (9E)-tetradecenoic acid + 0.0001 (9Z,12Z,15Z,18Z)-TTA + 0.0001 (9Z,12Z,15Z,18Z,21Z)-TPA + 0.0001 10,13,16,19-docosatetraenoic acid + 0.0001 10,13,16-docosatriynoic acid + 0.0001 12,15,18,21-tetracosatetraenoic acid + 0.0001 13,16,19-docosatrienoic acid + 0.0001 7-palmitoleic acid + 0.0001 8,11-eicosadienoic acid + 0.0001 9-eicosenoic acid + 0.0001 9-heptadecylenic acid + 0.0017 adrenic acid + 0.0137 arachidonate + 0.0007 behenic acid + 0.0005 cerotic acid + 0.0001 cis-cetoleic acid + 0.0002 cis-erucic acid + 0.0001 cis-gondoic acid + 0.0001 cis-vaccenic acid + 0.0046 DHA + 0.0025 dihomo-gamma-linolenate + 0.0019 DPA + 0.0011 eicosanoate + 0.0001 elaidate + 0.002 EPA + 0.0048 gamma-linolenate + 0.0001 heneicosanoic acid + 0.0034 lauric acid + 0.0012 lignocerate + 0.071 linoleate + 0.0005 linolenate + 0.0056 margaric acid + 0.0005 mead acid + 0.0283 myristic acid + 0.0003 nervonic acid + 0.0001 nonadecylic acid + 0.3746 oleate + 0.0001 omega-3-arachidonic acid + 0.2949 palmitate + 0.0686 palmitolate + 0.003 pentadecylic acid + 0.0001 physeteric acid + 0.1031 stearate + 0.0001 stearidonic acid + 0.0002 tricosanoic acid + 0.0001 tridecylic acid + 0.0001 ximenic acid  (extracellular)

1135. MAR00016
   0.0001 (10Z)-heptadecenoic acid + 0.0023 (11Z,14Z)-eicosadienoic acid + 0.0003 (11Z,14Z,17Z)-eicosatrienoic acid + 0.0002 (13Z)-eicosenoic acid + 0.003 (13Z)-octadecenoic acid + 0.0001 (13Z,16Z)-docosadienoic acid + 0.0001 (4Z,7Z,10Z,13Z,16Z)-DPA + 0.0001 (6Z,9Z)-octadecadienoic acid + 0.0001 (6Z,9Z,12Z,15Z,18Z)-TPA + 0.0001 (6Z,9Z,12Z,15Z,18Z,21Z)-THA + 0.0001 (7Z)-octadecenoic acid + 0.0004 (7Z)-tetradecenoic acid + 0.0023 (9E)-tetradecenoic acid + 0.0001 (9Z,12Z,15Z,18Z)-TTA + 0.0001 (9Z,12Z,15Z,18Z,21Z)-TPA + 0.0001 10,13,16,19-docosatetraenoic acid + 0.0001 10,13,16-docosatriynoic acid + 0.0001 12,15,18,21-tetracosatetraenoic acid + 0.0001 13,16,19-docosatrienoic acid + 0.0045 7-palmitoleic acid + 0.0002 8,11-eicosadienoic acid + 0.001 9-eicosenoic acid + 0.0037 9-heptadecylenic acid + 0.0008 adrenic acid + 0.0051 arachidonate + 0.0002 behenic acid + 0.0001 cerotic acid + 0.0001 cis-cetoleic acid + 0.0002 cis-erucic acid + 0.0046 cis-gondoic acid + 0.0204 cis-vaccenic acid + 0.0012 DHA + 0.0021 dihomo-gamma-linolenate + 0.0009 DPA + 0.0009 eicosanoate + 0.0001 elaidate + 0.0009 EPA + 0.0005 gamma-linolenate + 0.0001 heneicosanoic acid + 0.0061 lauric acid + 0.0001 lignocerate + 0.1573 linoleate + 0.0073 linolenate + 0.0001 margaric acid + 0.0001 mead acid + 0.035 myristic acid + 0.0001 nervonic acid + 0.0001 nonadecylic acid + 0.383 oleate + 0.0004 omega-3-arachidonic acid + 0.2478 palmitate + 0.0395 palmitolate + 0.0039 pentadecylic acid + 0.0001 physeteric acid + 0.0613 stearate + 0.0001 stearidonic acid + 0.0001 tricosanoic acid + 0.0001 tridecylic acid + 0.0001 ximenic acid => NEFA blood pool out  (extracellular)

1136. MAR00240
   (10Z)-heptadecenoic acid [extracellular] => (10Z)-heptadecenoic acid [cytosol]
   Genes: V3C99_005615 or V3C99_008969 or V3C99_009717

1137. MAR00428
   (11Z,14Z)-eicosadienoic acid [extracellular] => (11Z,14Z)-eicosadienoic acid [cytosol]
   Genes: V3C99_005615 or V3C99_008969 or V3C99_009717

1138. MAR00380
   (11Z,14Z,17Z)-eicosatrienoic acid [extracellular] => (11Z,14Z,17Z)-eicosatrienoic acid [cytosol]
   Genes: V3C99_005615 or V3C99_008969 or V3C99_009717

1139. MAR00288
   (13Z)-eicosenoic acid [extracellular] => (13Z)-eicosenoic acid [cytosol]
   Genes: V3C99_005615 or V3C99_008969 or V3C99_009717

1140. MAR00254
   (13Z)-octadecenoic acid [extracellular] => (13Z)-octadecenoic acid [cytosol]
   Genes: V3C99_005615 or V3C99_008969 or V3C99_009717

1141. MAR00432
   (13Z,16Z)-docosadienoic acid [extracellular] => (13Z,16Z)-docosadienoic acid [cytosol]
   Genes: V3C99_005615 or V3C99_008969 or V3C99_009717

1142. MAR00424
   (4Z,7Z,10Z,13Z,16Z)-DPA [extracellular] => (4Z,7Z,10Z,13Z,16Z)-DPA [cytosol]
   Genes: V3C99_005615 or V3C99_008969 or V3C99_009717

1143. MAR00274
   (6Z,9Z)-octadecadienoic acid [extracellular] => (6Z,9Z)-octadecadienoic acid [cytosol]
   Genes: V3C99_005615 or V3C99_008969 or V3C99_009717

1144. MAR00420
   (6Z,9Z,12Z,15Z,18Z)-TPA [extracellular] => (6Z,9Z,12Z,15Z,18Z)-TPA [cytosol]
   Genes: V3C99_005615 or V3C99_008969 or V3C99_009717

1145. MAR00372
   (6Z,9Z,12Z,15Z,18Z,21Z)-THA [extracellular] => (6Z,9Z,12Z,15Z,18Z,21Z)-THA [cytosol]
   Genes: V3C99_005615 or V3C99_008969 or V3C99_009717

1146. MAR00270
   (7Z)-octadecenoic acid [extracellular] => (7Z)-octadecenoic acid [cytosol]
   Genes: V3C99_005615 or V3C99_008969 or V3C99_009717

1147. MAR00203
   (7Z)-tetradecenoic acid [extracellular] => (7Z)-tetradecenoic acid [cytosol]
   Genes: V3C99_005615 or V3C99_008969 or V3C99_009717

1148. MAR00199
   (9E)-tetradecenoic acid [extracellular] => (9E)-tetradecenoic acid [cytosol]
   Genes: V3C99_005615 or V3C99_008969 or V3C99_009717

1149. MAR00416
   (9Z,12Z,15Z,18Z)-TTA [extracellular] => (9Z,12Z,15Z,18Z)-TTA [cytosol]
   Genes: V3C99_005615 or V3C99_008969 or V3C99_009717

1150. MAR00368
   (9Z,12Z,15Z,18Z,21Z)-TPA [extracellular] => (9Z,12Z,15Z,18Z,21Z)-TPA [cytosol]
   Genes: V3C99_005615 or V3C99_008969 or V3C99_009717

1151. MAR00388
   10,13,16,19-docosatetraenoic acid [extracellular] => 10,13,16,19-docosatetraenoic acid [cytosol]
   Genes: V3C99_005615 or V3C99_008969 or V3C99_009717

1152. MAR00436
   10,13,16-docosatriynoic acid [extracellular] => 10,13,16-docosatriynoic acid [cytosol]
   Genes: V3C99_005615 or V3C99_008969 or V3C99_009717

1153. MAR00392
   12,15,18,21-tetracosatetraenoic acid [extracellular] => 12,15,18,21-tetracosatetraenoic acid [cytosol]
   Genes: V3C99_005615 or V3C99_008969 or V3C99_009717

1154. MAR00384
   13,16,19-docosatrienoic acid [extracellular] => 13,16,19-docosatrienoic acid [cytosol]
   Genes: V3C99_005615 or V3C99_008969 or V3C99_009717

1155. MAR00232
   7-palmitoleic acid [extracellular] => 7-palmitoleic acid [cytosol]
   Genes: V3C99_005615 or V3C99_008969 or V3C99_009717

1156. MAR00300
   8,11-eicosadienoic acid [extracellular] => 8,11-eicosadienoic acid [cytosol]
   Genes: V3C99_005615 or V3C99_008969 or V3C99_009717

1157. MAR00296
   9-eicosenoic acid [extracellular] => 9-eicosenoic acid [cytosol]
   Genes: V3C99_005615 or V3C99_008969 or V3C99_009717

1158. MAR00244
   9-heptadecylenic acid [extracellular] => 9-heptadecylenic acid [cytosol]
   Genes: V3C99_005615 or V3C99_008969 or V3C99_009717

1159. MAR00412
   adrenic acid [extracellular] => adrenic acid [cytosol]
   Genes: V3C99_005615 or V3C99_008969 or V3C99_009717

1160. MAR08944, EC 6.2.1.-
   adrenic acid [extracellular] + Na+ [extracellular] => adrenic acid [cytosol] + Na+ [cytosol]
   Genes: V3C99_008969 or V3C99_009717

1161. MAR00017
   SMCFA-blood-pool => 0.125 butyrate + 0.125 decanoic acid + 0.125 heptylic acid + 0.125 hexanoic acid + 0.125 nonanoic acid + 0.125 octanoic acid + 0.125 undecylic acid + 0.125 valeric acid  (extracellular)

1162. MAR00179
   decanoic acid [extracellular] <=> decanoic acid [cytosol]
   Genes: V3C99_005615 or V3C99_008969 or V3C99_009717
   Evidence: PMID 12856180, 12883891, 11023036, 1554704, 18021224, 4553030, 793184, 8725559, 8781017, 12739169

1163. MAR00170
   heptylic acid [extracellular] <=> heptylic acid [cytosol]
   Genes: V3C99_005615 or V3C99_008969 or V3C99_009717

1164. MAR00167
   hexanoic acid [extracellular] <=> hexanoic acid [cytosol]
   Genes: V3C99_005615 or V3C99_008969 or V3C99_009717

1165. Transport of Hexanoate (N-C6:0), Mitochondrial (MAR11290)
   hexanoic acid [mitochondria] <=> hexanoic acid [cytosol]

1166. Transport of Hexanoate (N-C6:0), Peroxisome (MAR11291)
   hexanoic acid [peroxisome] <=> hexanoic acid [cytosol]

1167. MAR00176
   nonanoic acid [extracellular] <=> nonanoic acid [cytosol]
   Genes: V3C99_005615 or V3C99_008969 or V3C99_009717

1168. MAR00173
   octanoic acid [extracellular] <=> octanoic acid [cytosol]
   Genes: V3C99_005615 or V3C99_008969 or V3C99_009717

1169. MAR00183
   undecylic acid [extracellular] <=> undecylic acid [cytosol]
   Genes: V3C99_005615 or V3C99_008969 or V3C99_009717

1170. MAR00164
   valeric acid [extracellular] <=> valeric acid [cytosol]
   Genes: V3C99_005615 or V3C99_008969 or V3C99_009717

1171. MAR00440, EC 1.14.99.1
   (3R)-phytanic acid [extracellular] <=> (3R)-phytanic acid [cytosol]

1172. MAR03478
   (3R)-phytanic acid [cytosol] => (3R)-phytanic acid [peroxisome]

1173. MAR00470
   ATP [cytosol] + bile-PC pool [cytosol] + H2O [cytosol] => ADP [cytosol] + bile-PC pool [extracellular] + H+ [cytosol] + Pi [cytosol]
   Genes: V3C99_006669 or V3C99_010198
   Evidence: PMID 12663868, 16622704, 17404808

1174. MAR00770
   glucosylceramide pool [cytosol] <=> glucosylceramide pool [extracellular]
   Genes: V3C99_001404

1175. Endocytosis of Glucosylceramide (MAR12055)
   ATP [Golgi apparatus] + glucosylceramide pool [extracellular] + H2O [Golgi apparatus] => ADP [Golgi apparatus] + glucosylceramide pool [Golgi apparatus] + H+ [Golgi apparatus] + Pi [Golgi apparatus]

1176. MAR08146
   glucosylceramide pool [cytosol] <=> glucosylceramide pool [Golgi apparatus]
   Genes: V3C99_006383

1177. Vesicle Transport of Glucosylceramide from Golgi to Extracellular (MAR12054)
   glucosylceramide pool [Golgi apparatus] => glucosylceramide pool [extracellular]

1178. Endocytosis of Glucosylceramide (MAR12056)
   ATP [lysosome] + glucosylceramide pool [extracellular] + H2O [lysosome] => ADP [lysosome] + glucosylceramide pool [lysosome] + H+ [lysosome] + Pi [lysosome]

1179. MAR00769
   glucosylceramide pool [cytosol] <=> glucosylceramide pool [lysosome]

1180. MAR00782
   sphingosine-1-phosphate [cytosol] <=> sphingosine-1-phosphate [extracellular]

1181. MAR03858
   D-lactate [extracellular] + H+ [extracellular] => D-lactate [cytosol] + H+ [cytosol]
   Genes: V3C99_014960 or V3C99_014962

1182. MAR03959
   O2- [cytosol] <=> O2- [extracellular]

1183. ATP phosphohydrolase (MAR03964)
   ATP + H2O => ADP + H+ + Pi  (cytosol)

1184. MAR04062
   pyridoxal [cytosol] <=> pyridoxal [extracellular]
   Evidence: PMID 14977409, 4469603

1185. MAR04063
   pyridoxal-phosphate [cytosol] <=> pyridoxal-phosphate [extracellular]
   Evidence: PMID 14977409

1186. MAR04249
   xanthurenate [cytosol] <=> xanthurenate [extracellular]
   Evidence: PMID 18124509, 6027578

1187. MAR04432
   methylimidazoleacetic acid [cytosol] <=> methylimidazoleacetic acid [extracellular]

1188. MAR04873
   NH3 [cytosol] <=> NH3 [extracellular]
   Genes: V3C99_014399 or V3C99_016113
   Evidence: PMID 3888072

1189. MAR04885
   H2O [cytosol] <=> H2O [extracellular]
   Genes: V3C99_013343 or V3C99_013863 or V3C99_013864 or V3C99_013865 or V3C99_015059 or V3C99_015362 or V3C99_018763
   Evidence: PMID 3888072, 4684694

1190. MAR04896
   O2 [cytosol] <=> O2 [extracellular]

1191. MAR04910
   3 Na+ [extracellular] + Pi [extracellular] => 3 Na+ [cytosol] + Pi [cytosol]
   Genes: V3C99_007762 or V3C99_017762
   Evidence: PMID 12750889, 12759754, 12806205, 12811560

1192. MAR04912
   2 Na+ [extracellular] + Pi [extracellular] => 2 Na+ [cytosol] + Pi [cytosol]
   Genes: V3C99_007762

1193. MAR04919
   CO2 [cytosol] <=> CO2 [extracellular]
   Evidence: PMID 3888072, 911815

1194. MAR04938
   3 Na+ [extracellular] + succinate [extracellular] => 3 Na+ [cytosol] + succinate [cytosol]
   Genes: V3C99_002346 or V3C99_002695 or V3C99_010057
   Evidence: PMID 12739168, 12915942

1195. MAR04939
   2 Na+ [extracellular] + succinate [extracellular] => 2 Na+ [cytosol] + succinate [cytosol]
   Genes: V3C99_002346 or V3C99_002695 or V3C99_010057

1196. MAR04947
   UTP [cytosol] <=> UTP [extracellular]
   Evidence: PMID 179827, 9305892

1197. MAR04948
   acetaldehyde [cytosol] <=> acetaldehyde [extracellular]

1198. MAR04949
   urea [cytosol] <=> urea [extracellular]
   Genes: V3C99_013343 or V3C99_015059 or V3C99_015362 or V3C99_018763
   Evidence: PMID 10505683, 10747366, 11546670, 12571750, 12856182, 8514890, 9124577

1199. MAR04969
   nicotinamide [cytosol] <=> nicotinamide [extracellular]
   Evidence: PMID 17928533

1200. MAR04982
   sarcosine [cytosol] <=> sarcosine [extracellular]
   Evidence: PMID 11004451, 4684694, 5096515, 7388024

1201. MAR04989
   nicotinate [cytosol] <=> nicotinate [extracellular]
   Evidence: PMID 17928533

1202. MAR04990
   H2S [cytosol] <=> H2S [extracellular]

1203. MAR04993
   pyridoxine [cytosol] <=> pyridoxine [extracellular]
   Evidence: PMID 14977409

1204. MAR04996
   glucosamine [extracellular] => glucosamine [cytosol]
   Genes: V3C99_013639 or V3C99_013640 or V3C99_013641
   Evidence: PMID 12750891

1205. MAR05000
   ethanol [cytosol] <=> ethanol [extracellular]

1206. MAR05002
   ribitol [cytosol] <=> ribitol [extracellular]
   Evidence: PMID 15234337

1207. MAR05009
   NO [cytosol] <=> NO [extracellular]

1208. MAR05010
   pyridoxamine [cytosol] <=> pyridoxamine [extracellular]
   Evidence: PMID 14977409

1209. MAR05011
   methylglyoxal [cytosol] <=> methylglyoxal [extracellular]

1210. MAR05020
   D-3-amino-isobutanoate [cytosol] => D-3-amino-isobutanoate [extracellular]

1211. MAR05023
   NH4+ [cytosol] <=> NH4+ [extracellular]
   Genes: V3C99_014399 or V3C99_016113

1212. MAR05198
   albumin [cytosol] <=> albumin [extracellular]
   Evidence: PMID 15843442, 2396980, 3578517, 9160046

1213. MAR05197
   albumin [extracellular] => albumin [lysosome]
   Evidence: PMID 15843442, 2396980, 3578517, 9160046

1214. MAR05200
   antichymotrypsin [cytosol] <=> antichymotrypsin [extracellular]

1215. MAR05199
   antichymotrypsin [extracellular] => antichymotrypsin [lysosome]

1216. MAR05202
   antitrypsin [cytosol] <=> antitrypsin [extracellular]
   Evidence: PMID 12023832, 15843442, 2396980, 3578517, 7544533, 9160046

1217. MAR05201
   antitrypsin [extracellular] => antitrypsin [lysosome]
   Evidence: PMID 12023832, 15843442, 2396980, 3578517, 7544533, 9160046

1218. MAR05206
   apoA1 [cytosol] <=> apoA1 [extracellular]
   Evidence: PMID 15976321, 16680030

1219. MAR05204
   apoA1 [extracellular] => apoA1 [lysosome]
   Evidence: PMID 12006608

1220. MAR05213
   fibrinogen [cytosol] <=> fibrinogen [extracellular]
   Evidence: PMID 10766195, 11460506, 18676163, 2695254

1221. MAR05212
   fibrinogen [extracellular] => fibrinogen [lysosome]
   Evidence: PMID 10766195, 11460506, 18676163, 2695254

1222. MAR05215
   haptoglobin [cytosol] <=> haptoglobin [extracellular]

1223. MAR05214
   haptoglobin [extracellular] => haptoglobin [lysosome]

1224. MAR05216
   plasminogen [cytosol] <=> plasminogen [extracellular]

1225. MAR05217
   plasminogen [extracellular] => plasminogen [lysosome]

1226. MAR05219
   prothrombin [cytosol] <=> prothrombin [extracellular]

1227. MAR05218
   prothrombin [extracellular] => prothrombin [lysosome]

1228. MAR05221
   [apotransferin] [cytosol] <=> [apotransferin] [extracellular]

1229. MAR05220
   [apotransferin] [extracellular] => [apotransferin] [lysosome]

1230. MAR05231
   LPL [cytosol] <=> LPL [extracellular]

1231. MAR05232
   HDL remnant [extracellular] => HDL remnant [lysosome]

1232. MAR05236
   HDL [endoplasmic reticulum] => HDL [extracellular]

1233. MAR05237
   LDL remnant [extracellular] => LDL remnant [lysosome]

1234. MAR05240
   LDL [endoplasmic reticulum] => LDL [extracellular]

1235. MAR05296
   methanol [cytosol] <=> methanol [extracellular]

1236. MAR05303
   ATP [cytosol] <=> ATP [extracellular]
   Evidence: PMID 10913128, 11147574, 11557556, 12269403, 14613890, 15210701, 15958381, 17124168, 179827, 18697206, 3031070, 3244197, 9305892

1237. MAR05429
   ATP [cytosol] + H2O [cytosol] + 2 K+ [extracellular] + 3 Na+ [cytosol] => ADP [cytosol] + H+ [cytosol] + 2 K+ [cytosol] + 3 Na+ [extracellular] + Pi [cytosol]
   Genes: V3C99_015570 and V3C99_017689
   Evidence: PMID 2835623, 6258180

1238. MAR05430
   H+ [cytosol] + Na+ [extracellular] => H+ [extracellular] + Na+ [cytosol]
   Genes: V3C99_009975 or V3C99_017331

1239. MAR05433
   K+ [cytosol] => K+ [extracellular]
   Genes: V3C99_018950

1240. MAR05435
   2 Na+ [extracellular] + taurolithocholate [extracellular] => 2 Na+ [cytosol] + taurolithocholate [cytosol]
   Genes: V3C99_000669 or V3C99_010964
   Evidence: PMID 11076396, 11819755, 17404808, 6384004

1241. Transprot of Taurolithocholate, Peroxisomal (MAR11365)
   taurolithocholate [cytosol] <=> taurolithocholate [peroxisome]

1242. MAR05436
   glycolithocholate [extracellular] + 2 Na+ [extracellular] => glycolithocholate [cytosol] + 2 Na+ [cytosol]
   Genes: V3C99_000669 or V3C99_010964
   Evidence: PMID 11076396, 11819755, 17404808, 6384004

1243. MAR05437
   2 Na+ [extracellular] + tauroursodeoxycholate [extracellular] => 2 Na+ [cytosol] + tauroursodeoxycholate [cytosol]
   Genes: V3C99_000669 or V3C99_010964
   Evidence: PMID 11076396, 11819755, 17404808, 6384004

1244. MAR05438
   glycoursodeoxycholate [extracellular] + 2 Na+ [extracellular] => glycoursodeoxycholate [cytosol] + 2 Na+ [cytosol]
   Genes: V3C99_000669 or V3C99_010964
   Evidence: PMID 11076396, 11819755, 17404808, 6384004